Adenosylcobalamin biosynthesis in Ralstonia pickettii (strain 12J)

Class: Cofactor biosynthesis

Sub-pathway: adenosylcobalamin from cob(II)yrinate a,c-diamide
Step 7 of 7: Adenosylcobinamide-GDP ribazoletransferase, gene cobS (Rpic_2662), UniProt B2UAJ1, EC 2.7.8.26
  alpha-ribazole + adenosylcob(III)inamide-GDP = adenosylcob(III)alamin + GMP + H(+) [RHEA:16049]
  alpha-ribazole 5'-phosphate + adenosylcob(III)inamide-GDP = adenosylcob(III)alamin 5'-phosphate + GMP + H(+) [RHEA:23560]
  Cofactors: Mg(2+)
  Location: Cell inner membrane; Multi-pass membrane protein
  Function: Joins adenosylcobinamide-GDP and alpha-ribazole to generate adenosylcobalamin (Ado-cobalamin). Also synthesizes adenosylcobalamin 5'-phosphate from adenosylcobinamide-GDP and alpha-ribazole 5'-phosphate.
  Evidence for the pathway: by sequence model
